Pegteograstim (INN)
KEGG drug D11026

Properties
* Type: Peptide
* Sequence: MTPLGPASSL PQSFLLKSLE QVRKIQGDGA ALQEKLCATY KLCHPEELVL LGHSLGIPWA PLSSCPSQAL QLAGCLSQLH SGLFLYQGLL QALEGISPEL GPTLDTLQLD VADFATTIWQ QMEELGMAPA LQPTQGCAMP AFASAFQRRA GGVLVASHLQ SFLEVSYRVL RHLAQP (Disulfide bridge: 37-43, 65-75)

Efficacy
* Antineutropenic, Granulocyte colony stimulating factor (G-CSF)

Targets
* CSF3R (GCSFR, CD114)

Pathways of the targets
* Cytokine-cytokine receptor interaction (hsa04060)
* PI3K-Akt signaling pathway (hsa04151)
* JAK-STAT signaling pathway (hsa04630)
* Hematopoietic cell lineage (hsa04640)

Class
* Immunological agent
* DG01753  Colony stimulating factor
* DG01781  Granulocyte colony stimulating factor (G-CSF)

Classification
* Anatomical Therapeutic Chemical (ATC) classification > L ANTINEOPLASTIC AND IMMUNOMODULATING AGENTS > L03 IMMUNOSTIMULANTS > L03A IMMUNOSTIMULANTS > L03AA Colony stimulating factors > L03AA17 Pegteograstim
* Drug groups > Immunological agent > DG01753  Colony stimulating factor > DG01781  Granulocyte colony stimulating factor (G-CSF)
* Target-based classification of drugs > Signaling molecules and receptors > Cytokine receptors > CSF and other factor receptors > CSF3R (GCSFR, CD114)

Comment
* ATC code: L03AA17

Cross-references
* CAS: 1329602-23-4
* PubChem: 350078345
